Reaction: Isopentenyl diphosphate + Geranyl diphosphate <-> Diphosphate + Polyprenyl diphosphate (SABIO-RK)

Lactobacillus plantarum: ditrans,polycis-undecaprenyl-diphosphate synthase [(2E,6E)-farnesyl-diphosphate specific] (EC 2.5.1.31).
  Isopentenyl diphosphate + Geranyl diphosphate => Diphosphate + Polyprenyl diphosphate; rate law Michaelis-Menten; pH 7.5, 35 °C; concentration(Isopentenyl diphosphate) 6e-05 M, Km(Geranyl diphosphate) 3.2e-06 M, Vmax 0.0014 katal l^-1